trehalose 6-phosphate:phosphate b-D-glucosyltransferase
KEGG reaction R05767

## Equation
alpha,alpha'-Trehalose 6-phosphate + Orthophosphate <=> D-Glucose 6-phosphate + beta-D-Glucose 1-phosphate

## Compounds
* Orthophosphate (C00009, H3PO4)
* D-Glucose 6-phosphate (C00092, C6H13O9P)
* beta-D-Glucose 1-phosphate (C00663, C6H13O9P)
* alpha,alpha'-Trehalose 6-phosphate (C00689, C12H23O14P)

## Substrate-product pairs
* D-Glucose 6-phosphate / alpha,alpha'-Trehalose 6-phosphate (RC00049)

## Enzymes
* trehalose 6-phosphate phosphorylase (EC 2.4.1.216)

## Comment
* Same as: R06044

## Cross-references
* RHEA: 20867
